Thermodynamics of the reactions of urease (EC 3.5.1.5), NIST TECRDB

urea(aq) + 2 H2O(l) = 2 ammonia(aq) + carbon dioxide(aq)
  Bauer C.R.; Gemmill C.L.; Arch. Biochem. Biophys.; 35 110 (1952). Method: calorimetry. Buffer: sodium phosphate (0.2 mol dm-3).
  - ΔH -56.6 kJ/mol, T 303.15 K, pH 7.14
urea(aq) + 2 H2O(l) = 2 ammonia(aq) + carbon dioxide(aq)
  Ishii K.; Rev. Phys. Chem. Jpn.; 29 99 (1960). Method: calorimetry. Buffer: phosphate.
  - ΔH -58.7 kJ/mol, T 313.15 K, pH 6.70
urea(aq) + 2 H2O(l) = 2 ammonia(aq) + carbon dioxide(aq)
  Ishii K.; Rev. Phys. Chem. Jpn.; 29 99 (1960). Method: calorimetry. Buffer: phosphate + none.
  - ΔH -17.8 kJ/mol, T 313.15 K, pH ?
urea(aq) + 2 H2O(l) = 2 ammonia(aq) + carbon dioxide(aq)
  Beezer A.E.; Steenson T.I.; Tyrrell H.J.V.; in "Protides of the Biological Fluids"; H. Peeters ed.; Pergamon Press (1973) pp. 563-566. Method: calorimetry. Buffer: Na2HPO4(0.5 mol dm-3) + NaH2PO4(0.25 mol dm-3).
  - ΔH -33.1 kJ/mol, T 298.15 K, pH 6.95
urea(aq) + 2 H2O(l) = 2 ammonia(aq) + carbon dioxide(aq)
  Jespersen N.D.; J. Am. Chem. Soc.; 97 1662 (1975). Method: calorimetry. Buffer: phosphate maleate citrate and Tris.
  - ΔH -21.9 kJ/mol, T 298.15 K, pH 6.7
  - ΔH -56.7 kJ/mol, T 298.15 K, pH 6.7
  - ΔH -48.2 kJ/mol, T 298.15 K, pH 6.7
  - ΔH -61.3 kJ/mol, T 298.15 K, pH 7.5
  - ΔH -18.7 kJ/mol, T 298.15 K, pH 7.5
urea(aq) + 2 H2O(l) = 2 ammonia(aq) + carbon dioxide(aq)
  Schmidt H.-L.; Krisam G.; Grenner G.; Biochim. Biophys. Acta; 429 283 (1976). Method: calorimetry. Buffer: Tris (0.05 mol dm-3) + HCl.
  - ΔH -7.1 kJ/mol, T 300.15 K, pH 7.0
  - ΔH -8.4 kJ/mol, T 300.15 K, pH 8.0
urea(aq) + 2 H2O(l) = 2 ammonia(aq) + carbon dioxide(aq)
  Owusu R.K.; Trewhella M.J.; Finch A.; Thermochim. Acta; 111 1 (1987). Method: calorimetry. Buffer: {Tris (0.2 mol dm-3) + HCl} or sodium phosphate (0.2 mol dm-3).
  - ΔH -61 kJ/mol, T 298.15 K, pH 6.9
  - ΔH -20 kJ/mol, T 298.15 K, pH 7.9
urea(aq) + 2 H2O(l) = 2 ammonia(aq) + carbon dioxide(aq)
  H|ttl R.; Bohmhammel K.; Wolf G.; Oehmgen R.; Thermochim. Acta; 250 1 (1995). Method: calorimetry. Buffer: phosphate Tris Mes and Hepes.
  - ΔH -52.9 kJ/mol, T 298.15 K, pH 6.0
  - ΔH -46.0 kJ/mol, T 298.15 K, pH 6.3
  - ΔH -61.0 kJ/mol, T 298.15 K, pH 6.5
  - ΔH -58.6 kJ/mol, T 298.15 K, pH 6.86
  - ΔH -42.0 kJ/mol, T 298.15 K, pH 7.0
  - ΔH -16.4 kJ/mol, T 298.15 K, pH 7.0
  - ΔH -50.9 kJ/mol, T 298.15 K, pH 7.6
urea(aq) + 2 H2O(l) = 2 ammonia(aq) + carbon dioxide(aq)
  Juszkiewicz A.; Kot M.; Leszko M.; Zaborska W.; Thermochim. Acta; 249 301 (1995). Method: calorimetry. Buffer: phosphate (0.022 mol dm-3).
  - T 298.15 K, pH 7, I 0.07 M, rating C
ammonium carbamate(aq) + H2O(l) = 2 ammonia(aq) + carbon dioxide(aq)
  H|ttl R.; Bohmhammel K.; Wolf G.; Oehmgen R.; Thermochim. Acta; 250 1 (1995). Method: calorimetry. Buffer: phosphate Tris Mes and Hepes.
  - ΔH -18.2 kJ/mol, T 298.15 K, pH 6.3
  - ΔH -32.7 kJ/mol, T 298.15 K, pH 6.86
  - ΔH -14.7 kJ/mol, T 298.15 K, pH 7.0
  - ΔH 8.7 kJ/mol, T 298.15 K, pH 8.0
carbamate(aq) + H2O(l) = ammonia(aq) + carbon dioxide(aq)
  Terekhina T.P.; Rabovskaya N.S.; Biokhimiya; 45 299 (1980). Method: spectrophotometry.
  - K' 1920, T 293.15 K, pH 6.5, rating B
  - K' 1710, T 293.15 K, pH 6.5, rating B
  - K' 1030, T 310.15 K, pH 6.5, rating B
  - K' 1500, T 293.15 K, pH 6.5, rating B
  - K' 1230, T 293.15 K, pH 6.5, rating B